Metabolic engineering for the high-yield production of isoprenoid-based C5 alcohols in E. coli
Metabolic engineering for the high-yield production of isoprenoid-based C5 alcohols in E. coli. Kevin W. George, et al. Sci Rep. 2015;5:11128. PMC4459108, F1

(a) Pathway overview. The heterologous mevalonate pathway in E. coli consists of 7 reactions to convert acetyl-CoA into IPP and DMAPP. Dephosphorylation of these compounds by NudB, a promiscuous E. coli phosphatase, produces 3-methyl-3-buten-1-ol and 3-methyl-2-buten-1-ol, respectively. NemA, an endogenous reductase, is capable of reducing 3-methyl-2-buten-1-ol, but not 3-methyl-3-buten-1-ol, into fully reduced 3-methyl-1-butanol. (b) Plasmid architecture. A two plasmid system for 3-methyl-3-buten-1-ol production served as the initial engineering platform (strain KG1). Plasmid 1 contained genes from atoB to PMK with a medium copy p15A ori and weak lacUV5 promoter. Plasmid 2 contained nudB and PMD with a high copy pBR322 ori and strong trc promoter. To produce mixed alcohols, a fusion protein and reductase were expressed on plasmid two (see ).
